Environment-dependent oncogenic activities of PcG proteins
Mechanisms of Polycomb group protein function in cancer. Victoria Parreno, et al. Cell Res. 2022 Mar;32(3):231-253. PMC8888700, F5

a Left: in a physiological condition, the membrane transporter LAT1 participates in the transport of methionine which reacts with ATP to produce SAM. SAM can in turn be used by PRC2 to induce trimethylation of H3K27, resulting in a PcG-mediated silencing of its targets genes. Lat1 expression depends on RXRα. Right: in cancer cells, Lat1 is overexpressed, enhancing SAM production and inducing H3K27 hypermethylation of the chromatin landscape. The Lat1 negative regulator, RXRα, is thus repressed resulting in a positive feedback loop whereby EAF2 transcriptional silencing dependent on PRC2 results in overexpression of HIF1, which can in turn stimulate Lat1 expression. Therefore, an excess of LAT1 at the cellular membrane increases the transport of BCAAs, thereby enhancing protein synthesis. b Controlling the immune system is of a major importance in cancer. Cancer cells use different mechanisms to do this. First, PRC1 is able to increase the transcriptional expression of CCL2, which will dampen Treg immune response. In addition, PRC2-mediated silencing of the MHC-I antigen processing pathway results in MHC-I absence at the cell membrane, concealing cancer cells from cytotoxic T cells. Finally, PCGF4 overexpression in cancer cells stimulates the expression of GATA2, which will inhibit MICA/B transcription and reduces its presence at the membrane. This prevents the recognition of cancer cells by NK cells. These mechanisms enhance the immunosuppressive response and inhibit the cytotoxic response that would otherwise kill the cancer cells. c Oncohistones are a new line of research, analyzing the effect of mutations on histone genes that could have an impact on tumorigenesis. H3K27M has a dominant negative effect on EZH2 catalytic activity. Left: in a wild-type condition, PRC2 is recruited to nucleation sites that present unmethylated CGIs. Trimethylation of H3K27 occurs and spreads around the nucleation site. The boundaries of Polycomb domains are decorated with H3K36me2. Right: in the presence of the H3K27M oncohistone, that represents 10% of all H3, an epigenetic remodeling occurs. The spreading of H3K27me3 is inhibited and active histone marks, such as H3K27ac, are present on the oncohistone. BCAAs, Branched-chain amino acids; CCL2, C-C motif chemokine ligand 2; CCR2, C-C motif chemokine receptor; EAF2, ELL associated factor 2; GATA2, GATA binding protein 2; HIF1, Hypoxia inducible factor 1; IDH1, Isocitrate dehydrogenase 1; KDM6A/B, Lysine demethylase 6A/B; LAT1, L-type amino acid transporter 1; MHC-I, Major histocompatibility complex I; MHC-I APP, Major histocompatibility complex I antigen processing pathway; MICA/B, MHC I polypeptide-related sequence A/B; RXRα, Retinoid X receptor-alpha; SAM, S-adenosylmethionine; SAH, S-adenosylhomocysteine; TCR, T-cell receptor; SETD2, SET domain containing 2 (histone lysine methyltransferase).

Possible Homo sapiens genes, matched automatically to the figure's text: RXRA, APP, GATA2, EAF2, PRC1, CCL2, MICB, MICA, CCR2
